Organism: Bos taurus
Type: enzyme
General function: Involved in voltage-gated chloride channel activity

Associated metabolites
Chlorine

Protein: Chloride channel protein 2 (gene clc2, UniProt Q6A194, BMDBP01839)